Diglucosyl-diacylglycerol biosynthesis in Staphylococcus epidermidis (strain ATCC 12228 / FDA PCI 1200)

Class: Glycolipid metabolism

Member: UTP--glucose-1-phosphate uridylyltransferase, gene gtaB (SE_2043), UniProt Q8CR67, EC 2.7.7.9
  alpha-D-glucose 1-phosphate + UTP + H(+) = UDP-alpha-D-glucose + diphosphate [RHEA:19889]
Member: Phosphoglucomutase, gene pgcA (SE_2042), UniProt Q8CN38, EC 5.4.2.2
  alpha-D-glucose 1-phosphate = alpha-D-glucose 6-phosphate [RHEA:23536]
  Cofactors: Mg(2+)
  Function: Catalyzes the interconversion between glucose-6-phosphate and alpha-glucose-1-phosphate. This is the first step in the biosynthesis of diglucosyl-diacylglycerol (Glc2-DAG), i.e. a glycolipid found in the membrane, which is also used as a membrane anchor for lipoteichoic acid (LTA) (By similarity).
Member: Processive diacylglycerol beta-glucosyltransferase, gene ugtP (SE_0717), UniProt Q8CPR3, EC 2.4.1.315
  a 1,2-diacyl-3-O-(beta-D-glucopyranosyl)-sn-glycerol + UDP-alpha-D-glucose = a 1,2-diacyl-3-O-(beta-D-Glc-(1->6)-beta-D-Glc)-sn-glycerol + UDP + H(+) [RHEA:39031]
  a 1,2-diacyl-sn-glycerol + UDP-alpha-D-glucose = a 1,2-diacyl-3-O-(beta-D-glucopyranosyl)-sn-glycerol + UDP + H(+) [RHEA:17285]
  Location: Cell membrane
  Evidence for the pathway: by sequence model
